cdk11b (ZFIN:ZDB-GENE-041212-74)
GO-CAM causal activity model. Organism: Danio rerio.

Annotated activities:
- cdk11b acts causally upstream of or within smoothened signaling pathway [PMID 18827223]